pgap2, post-GPI attachment to proteins 2 (Danio rerio)

Lipid-related gene in the LIPID MAPS Proteome Database (LMP011930). Gene ID 541417. UniProt Q5BL33.

Synonyms: frag1; wu:fc51g11; zgc:101568
Function: Involved in the lipid remodeling steps of GPI-anchor maturation. Required for stable expression of GPI-anchored proteins at the cell surface (By similarity). {ECO:0000250}.
Similarity: Belongs to the PGAP2 family. {ECO:0000305}.
Subcellular Location: Golgi apparatus membrane {ECO:0000250}; Multi-pass membrane protein {ECO:0000250}. Endoplasmic reticulum membrane {ECO:0000250}; Multi-pass membrane protein {ECO:0000250}.
GO function: protein transporter activity (ISS)
GO process: GPI anchor biosynthetic process (ISS); protein transport (ISS)
GO component: endoplasmic reticulum membrane (ISS); Golgi membrane (ISS); integral component of membrane (IEA)
Domains: Frag1/DRAM/Sfk1